Pathway figure: Tyrosine kinase receptors and their signalling pathways involved in angiogenesis
Paper: New perspectives in glioblastoma antiangiogenic therapy. Alisa Madalina Popescu, et al. Contemp Oncol (Pozn). 2016;20(2):109-118. PMC4925727, F3
Possible Homo sapiens genes, matched automatically to the figure's text: EGFR, GRB2, SRC, PTEN, BAD, CTNNB1, MTOR

Caption: Tyrosine kinase receptors and their signalling pathways involved in angiogenesis. Wnt catenin pathway stimulates tyrosine kinase receptors (TKRs) activation. RAS/RAF/ERK/MAPK and PI3K/Akt signalling pathways activation can produce a variety of processes involved in angiogenesis like cell proliferation, migration and survival. eNos (endothelial nitric oxide synthase) influenced by AKT/PKB promotes vascular permeability. MEK stimulates PTEN (phosphatase and tensin homolog) inhibiting protein kinase B (PKB). BAD (Bcl-2-associated death promoter); Potential therapeutic targets are specified
